prop1 (ZFIN:ZDB-GENE-081107-40)
Organism: Danio rerio
Type: Gene Ontology causal activity model

Annotated activities:
- prop1 acts causally upstream of or within adenohypophysis development [PMID 21362424]